Target: TAS2R31
Class: G protein-coupled receptor
Family: Taste 2 receptors
Genes: human TAS2R31

Ligands:
Approved drug: famotidine (agonist; human; PMID 20022913)
acesulfame (agonist; pEC50 2.6; human; PMID 15537898)
aristolochic acid (agonist; pEC50 6.3; human; PMID 15537898)
saccharin (agonist; pEC50 3.0; human; PMID 15537898)
GIV3727 (antagonist; pIC50 5.5; human; PMID 20537538)
cyclamate (antagonist; pIC50 1.8; human; PMID 28919036)
sakuranetin (antagonist; pIC50 5.3; human; PMID 22059530)